a 4-O-methyl-alpha-D-glucuronosyl ester derivative (cpd39418) in ModelSEED biochemistry

formula C7H10O7R2, charge 0; SMILES *OC(=O)[C@H]1O[C@H](O*)[C@H](O)[C@@H](O)[C@@H]1OC

Synonyms: a 4-O-methyl-D-glucopyranuronate ester

MetaCyc Alkyl-4-O-methyl-D-glucopyranuronate; ChEBI 171667

Consumed in:
- H2O + a 4-O-methyl-alpha-D-glucuronosyl ester derivative <=> Alcohol + H+ + GLUCURONOXYLAN-4-O-METHYL-D-GLUCURONATE (rxn56318)
- H2O + a 4-O-methyl-alpha-D-glucuronosyl ester derivative <=> H+ + GLUCURONOXYLAN-4-O-METHYL-D-GLUCURONATE + a lignin (rxn59825)